Relations of Homo sapiens HNMT in HumanCyc, through Pathway Commons
The pairs below are inferred automatically from reactions and complexes. Any citations are for those, not for the pair itself.

HNMT catalyses a step that follows the step catalysed by HDC [PMID 1425659, 7943261, 8145732, 11566133, 14466899, 18154359 and 1 more]; MAT1A [PMID 1711890, 2339986, 7943261, 8145732, 9175157, 10514445 and 4 more]; MAT2A [PMID 7943261, 8145732, 9175157, 10514445, 10644686, 11566133 and 2 more]; MAT2B [PMID 7943261, 8145732, 9175157, 10514445, 10644686, 11566133 and 2 more].
HNMT catalyses a step that precedes the step catalysed by AHCY [PMID 1711890, 2596825, 7305945, 7943261, 8145732, 9586999 and 5 more]; AHCYL1 [PMID 8145732]; AHCYL2 [PMID 8145732].